Reaction: DhaK + D-glyceraldehyde + dihydroxyacetone = Enzyme-ligand complex
Not balanced or not checked.
Compounds:
- DhaK (MNXM1137279; sabiorkM:31602)
- D-glyceraldehyde (MNXM435; chebi:17378), C3H6O3, charge 0, SMILES O=C[C@H](O)CO
- dihydroxyacetone (MNXM460; chebi:16016), C3H6O3, charge 0, SMILES O=C(CO)CO
- Enzyme-ligand complex (MNXM162296; sabiorkM:29030)

The same reaction in each source database:
- SABIO-RK: D-Glyceraldehyde + Dihydroxyacetone + DhaK = Enzyme-ligand complex

Names: phosphoenolpyruvate--glycerone phosphotransferase
EC numbers: 2.7.1.121 (phosphoenolpyruvate--glycerone phosphotransferase)
Source identifiers: SABIO-RK 15475
MetaNetX MNXR194914
